Organism: Homo sapiens

Complexes listed under this subunit:
[this subunit] x3 [PDB; PDB:2vyt, PDB:2biv]

Subunit: SCML2